Pathway: Retinol metabolism - Homo sapiens (human)
KEGG pathway hsa00830
Organism: Homo sapiens (human) (Eukaryotes > Animals > Mammals > Primates)
Class: Metabolism > Metabolism of cofactors and vitamins

Reactions:
beta-Carotene => Retinal. beta-Carotene + Oxygen <=> 2 Retinal (R00032, EC 1.13.11.63). Catalysed by beta-carotene 15,15'-dioxygenase: BCO1 (53630).
Retinal => Retinoate. Retinal + NAD+ + H2O <=> Retinoate + NADH + H+ (R02123, EC 1.2.1.36). Catalysed by retinal dehydrogenase: ALDH1A1 (216), ALDH1A3 (220), ALDH1A2 (8854).
Retinoate => all-trans-Retinoyl-beta-glucuronide. Retinoate + UDP-glucuronate <=> all-trans-Retinoyl-beta-glucuronide + UDP (R02902, EC 2.4.1.17). Catalysed by glucuronosyltransferase: UGT2B11 (10720), UGT2A1 (10941), UGT2B28 (54490), UGT1A10 (54575), UGT1A8 (54576), UGT1A7 (54577), UGT1A6 (54578), UGT1A5 (54579), UGT1A9 (54600), UGT1A4 (54657), UGT1A1 (54658), UGT1A3 (54659), UGT2A2 (574537), UGT2B4 (7363), UGT2B7 (7364), UGT2B10 (7365), UGT2B15 (7366), UGT2B17 (7367), UGT2A3 (79799).
Retinoate => all-trans-18-Hydroxyretinoic acid. Retinoate + [Reduced NADPH---hemoprotein reductase] + Oxygen <=> all-trans-18-Hydroxyretinoic acid + [Oxidized NADPH---hemoprotein reductase] + H2O (R08390, EC 1.14.14.1, 1.14.14.-). Catalysed by cytochrome P450 family 1 subfamily A1: CYP1A1 (1543); cytochrome P450 family 2 subfamily A: CYP2A6 (1548), CYP2A7 (1549); cytochrome P450 family 2 subfamily B: CYP2B6 (1555); cytochrome P450 family 2 subfamily C: CYP2C8 (1558), CYP2C9 (1559), CYP2C18 (1562); cytochrome P450 family 3 subfamily A: CYP3A7 (1551), CYP3A4 (1576), CYP3A5 (1577); cytochrome P450 family 26 subfamily A: CYP26A1 (1592); cytochrome P450 family 26 subfamily B: CYP26B1 (56603); cytochrome P450 family 26 subfamily C: CYP26C1 (340665); cytochrome P450 family 3 subfamily A7: CYP3A7-CYP3A51P (100861540), CYP3A7 (1551).
Retinoate => all-trans-5,6-Epoxyretinoic acid. Retinoate + NADPH + H+ + Oxygen <=> all-trans-5,6-Epoxyretinoic acid + NADP+ + H2O (R08391, EC 1.14.14.1, 1.14.14.-). Catalysed by cytochrome P450 family 2 subfamily A: CYP2A6, CYP2A7; cytochrome P450 family 2 subfamily B: CYP2B6; cytochrome P450 family 2 subfamily S1: CYP2S1 (29785); cytochrome P450 family 3 subfamily A: CYP3A7, CYP3A4, CYP3A5.
Retinoate => all-trans-4-Hydroxyretinoic acid. Retinoate + [Reduced NADPH---hemoprotein reductase] + Oxygen <=> all-trans-4-Hydroxyretinoic acid + [Oxidized NADPH---hemoprotein reductase] + H2O (R08392, EC 1.14.14.1, 1.14.14.-). Catalysed by cytochrome P450 family 1 subfamily A1: CYP1A1; cytochrome P450 family 1 subfamily A2: CYP1A2 (1544); cytochrome P450 family 2 subfamily A: CYP2A6, CYP2A7; cytochrome P450 family 2 subfamily B: CYP2B6; cytochrome P450 family 2 subfamily C: CYP2C8, CYP2C9, CYP2C18; cytochrome P450 family 2 subfamily S1: CYP2S1; cytochrome P450 family 2 subfamily W1: CYP2W1 (54905); cytochrome P450 family 3 subfamily A: CYP3A7, CYP3A4, CYP3A5; cytochrome P450 family 26 subfamily A: CYP26A1; cytochrome P450 family 26 subfamily B: CYP26B1; cytochrome P450 family 26 subfamily C: CYP26C1; cytochrome P450 family 3 subfamily A7: CYP3A7-CYP3A51P, CYP3A7.
Retinal => Retinoate. Retinal + Oxygen + H2O <=> Retinoate + Hydrogen peroxide (R02125, EC 1.2.3.1). Catalysed by aldehyde oxidase: AOX1 (316).
11-cis-Retinal <=> 11-cis-Retinol. 11-cis-Retinol + NAD+ <=> 11-cis-Retinal + NADH + H+ (R03048, EC 1.1.1.315, 1.1.1.-). Catalysed by 11-cis-retinol dehydrogenase / 3alpha-hydroxysteroid dehydrogenase: RDH5 (5959); retinol dehydrogenase 10: RDH10 (157506).
11-cis-Retinol => 11-cis-Retinyl palmitate. Palmitoyl-CoA + 11-cis-Retinol <=> CoA + 11-cis-Retinyl palmitate (R08381, EC 2.3.1.76). Catalysed by diacylglycerol O-acyltransferase 1: DGAT1 (8694).
11-cis-Retinol => 11-cis-Retinyl palmitate. Palmitoylphosphatidylcholine + 11-cis-Retinol <=> 11-cis-Retinyl palmitate + 2-Acyl-sn-glycero-3-phosphocholine (R08389, EC 2.3.1.135). Catalysed by phosphatidylcholine-retinol O-acyltransferase: LRAT (9227).
11-cis-Retinal <=> 11-cis-Retinol. 11-cis-Retinol + NADP+ <=> 11-cis-Retinal + NADPH + H+ (R08380, EC 1.1.1.-). Catalysed by retinol dehydrogenase 10: RDH10; retinol dehydrogenase 11: RDH11 (51109).
9-cis-Retinol <=> 9-cis-Retinal. 9-cis-Retinol + NAD+ <=> 9-cis-Retinal + NADH + H+ (R08382, EC 1.1.1.315). Catalysed by 11-cis-retinol dehydrogenase / 3alpha-hydroxysteroid dehydrogenase: RDH5.
9-cis-Retinal => 9-cis-Retinoic acid. 9-cis-Retinal + Oxygen + H2O <=> 9-cis-Retinoic acid + Hydrogen peroxide (R08384, EC 1.2.3.1). Catalysed by aldehyde oxidase: AOX1.
9-cis-Retinal => 9-cis-Retinoic acid. 9-cis-Retinal + NAD+ + H2O <=> 9-cis-Retinoic acid + NADH + H+ (R08385, EC 1.2.1.36). Catalysed by retinal dehydrogenase: ALDH1A1, ALDH1A3, ALDH1A2.
9-cis-Retinol <=> 9-cis-Retinal. 9-cis-Retinol + NADP+ <=> 9-cis-Retinal + NADPH + H+ (R08383, EC 1.1.1.-). Catalysed by dehydrogenase/reductase SDR family member 4: DHRS4 (10901); dehydrogenase/reductase SDR family member 4-like protein 2: DHRS4L2 (317749); retinol dehydrogenase 11: RDH11; retinol dehydrogenase 12: RDH12 (145226).
Retinol <=> Retinal. Retinol + NAD+ <=> Retinal + NADH + H+ (R02124, EC 1.1.1.1, 1.1.1.105). Catalysed by S-(hydroxymethyl)glutathione dehydrogenase / alcohol dehydrogenase: ADH5 (128); retinol dehydrogenase / 3alpha-hydroxysteroid dehydrogenase: DHRS9 (10170); retinol dehydrogenase 16: RDH16 (8608); 17beta-estradiol 17-dehydrogenase / all-trans-retinol dehydrogenase (NAD+) / 3alpha(17beta)-hydroxysteroid dehydrogenase (NAD+): HSD17B6 (8630); alcohol dehydrogenase 1/7: ADH1A (124), ADH1B (125), ADH1C (126), ADH7 (131); alcohol dehydrogenase 6: ADH6 (130); alcohol dehydrogenase 4: ADH4 (127); all-trans-retinol dehydrogenase (NAD+): SDR16C5 (195814); dehydrogenase/reductase SDR family member 7C: DHRS7C (201140).
Retinol => Retinyl ester. Acyl-CoA + Retinol <=> CoA + Retinyl ester (R02366, EC 2.3.1.76). Catalysed by diacylglycerol O-acyltransferase 1: DGAT1; diacylglycerol O-acyltransferase 2-like protein 4: AWAT2 (158835).
Retinyl ester => Retinol. Retinyl palmitate + H2O <=> Retinol + Hexadecanoic acid (R02368, EC 3.1.1.-). Catalysed by patatin-like phospholipase domain-containing protein 4: PNPLA4 (8228).
Retinol <=> Retinyl palmitate. Palmitoyl-CoA + Retinol <=> CoA + Retinyl palmitate (R02367, EC 2.3.1.76). Catalysed by diacylglycerol O-acyltransferase 1: DGAT1; diacylglycerol O-acyltransferase 2-like protein 4: AWAT2.
Retinol => all-trans-13,14-Dihydroretinol. all-trans-13,14-Dihydroretinol + Acceptor <=> Retinol + Reduced acceptor (R07163, EC 1.3.99.23). Catalysed by all-trans-retinol 13,14-reductase: RETSAT (54884).
Retinol <=> Retinal. Retinol + NADP+ <=> Retinal + NADPH + H+ (R08379, EC 1.1.1.300, 1.1.1.-). Catalysed by short-chain dehydrogenase/reductase 3: DHRS3 (9249); dehydrogenase/reductase SDR family member 4: DHRS4; retinol dehydrogenase 8: RDH8 (50700); retinol dehydrogenase 10: RDH10; retinol dehydrogenase 11: RDH11; retinol dehydrogenase 12: RDH12; retinol dehydrogenase 13: RDH13 (112724).
Retinol => Retinyl ester. Phosphatidylcholine + Retinol <=> 2-Acyl-sn-glycero-3-phosphocholine + Retinyl ester (R08387, EC 2.3.1.135). Catalysed by phosphatidylcholine-retinol O-acyltransferase: LRAT.
Retinyl ester => 11-cis-Retinol. Retinyl ester + H2O <=> 11-cis-Retinol + Fatty acid (R08388, EC 3.1.1.64). Catalysed by retinoid isomerohydrolase / lutein isomerase: RPE65 (6121).
Retinol => all-trans-3,4-Didehydroretinol. Retinol + 2 Reduced adrenal ferredoxin + 2 H+ + Oxygen <=> all-trans-3,4-Didehydroretinol + 2 Oxidized adrenal ferredoxin + 2 H2O (R11952, EC 1.14.19.53). Catalysed by all-trans-retinol 3,4-desaturase: CYP27C1 (339761).

Compounds on the reference map, across all species:
Retinal; Retinol; Retinoate; Rhodopsin; 11-cis-Retinol; Retinyl ester; beta-Carotene; 11-cis-Retinal; Retinyl palmitate; 11-cis-Retinyl palmitate; Bathorhodopsin; Lumirhodopsin; Metarhodopsin; Iodopsin; all-trans-Retinoyl-beta-glucuronide; all-trans-13,14-Dihydroretinol; 9-cis-Retinoic acid; all-trans-4-Hydroxyretinoic acid; all-trans-4-Oxoretinoic acid; all-trans-18-Hydroxyretinoic acid; all-trans-5,6-Epoxyretinoic acid; 9-cis-Retinal; 9-cis-Retinol; 4-Oxoretinol; all-trans-3,4-Didehydroretinol

Drugs:
Talarozole (USAN/INN); Pradigastat sodium (USAN); Pradigastat (USAN); Voretigene neparvovec (USAN/INN)

References:
Travis GH et al. Diseases caused by defects in the visual cycle: retinoids as potential therapeutic agents. Annu Rev Pharmacol Toxicol 47:469-512 (2007) doi:10.1146/annurev.pharmtox.47.120505.105225
Muniz A et al. A novel cone visual cycle in the cone-dominated retina. Exp Eye Res 85:175-84 (2007) doi:10.1016/j.exer.2007.05.003
Marill J et al. Identification of human cytochrome P450s involved in the formation of all-trans-retinoic acid principal metabolites. Mol Pharmacol 58:1341-8 (2000) doi:10.1124/mol.58.6.1341
Nezzar H et al. Molecular and metabolic retinoid pathways in the human ocular surface. Mol Vis 13:1641-50 (2007)
Blomhoff R and Blomhoff HK. Overview of retinoid metabolism and function. J Neurobiol 66:606-30 (2006) doi:10.1002/neu.20242
Liden M and Eriksson U. Understanding retinol metabolism: structure and function of retinol dehydrogenases. J Biol Chem 281:13001-4 (2006) doi:10.1074/jbc.R500027200
